EC 6.2.1.49: long-chain fatty acid adenylyltransferase FadD28 (BRENDA)
MetaCyc pathways: mycobacterial sulfolipid biosynthesis

Protein in Mycobacterium tuberculosis: fadD28 (P9WQ59) [Goyal 2006]; studied in [Sirakova 2002, Menendez-Bravo 2014]; fadD28 (E3SU08) [Chuang 2010]
Natural substrates and products in Mycobacterium tuberculosis: ATP + a long-chain fatty acid + holo-[mycocerosate synthase] -> AMP + diphosphate + a long-chain acyl-[mycocerosate synthase] [Goyal 2006, Sirakova 2002, Chuang 2010, Menendez-Bravo 2014]
Crystal structure in Mycobacterium tuberculosis: hanging drop vapor diffusion method, using 20.3% (w/v) polyethylene glycol 3350, 0.1 M Na MES pH 6.0, 5 mM 2-mercaptoethanol and 0.13 M lithium sulfate [Goyal 2006]
Cloning in Mycobacterium tuberculosis: expressed in Escherichia coli BL21(DE3) cells [Goyal 2006]; expressed in Escherichia coli K207-3 cells [Menendez-Bravo 2014]; expressed in Escherichia coli strain K207-3 [Menendez-Bravo 2014]
Purification in Mycobacterium tuberculosis: Ni-NTA column chromatography and Superdex 75 gel filtration [Goyal 2006]
Names used in Mycobacterium tuberculosis: fadD28 [Goyal 2006, Sirakova 2002, Chuang 2010, Menendez-Bravo 2014]

Protein in Mycobacterium tuberculosis variant bovis: fadD28 (Q02278) [Li 2001, Sirakova 2002]
Function in Mycobacterium tuberculosis variant bovis: physiological function (the enzyme is involved in the synthesis of the virulence factor dimycocerosyl phthiocerol) [Sirakova 2002]
Cloning in Mycobacterium tuberculosis variant bovis: expressed in Escherichia coli and Mycobacterium smegmatis [Sirakova 2002]
Names used in Mycobacterium tuberculosis variant bovis: fadD28 [Li 2001, Sirakova 2002]

Protein in Mycobacterium marinum: studied in [Vergnolle 2015, Mohandas 2016]
Function in Mycobacterium marinum: malfunction (deletion of the fadD28 gene leads to a phenolic glycolipid-/phthiocerol dimycocerosate-deficient phenotype) [Vergnolle 2015]; malfunction (disruption of the fadD28 gene produces antibiotic hypersusceptibility and increases the cell envelope permeability) [Mohandas 2016]
Names used in Mycobacterium marinum: fadD28 [Vergnolle 2015, Mohandas 2016]

Protein in Mycobacterium tuberculosis H37Rv: fadD28 (P9WQ59) [Goyal 2006]; fadD28 (E3SU08) [Chuang 2010]
Natural substrates and products in Mycobacterium tuberculosis H37Rv: ATP + a long-chain fatty acid + holo-[mycocerosate synthase] -> AMP + diphosphate + a long-chain acyl-[mycocerosate synthase] [Goyal 2006, Chuang 2010]

References:
[Li 2001] Li, M.S.; Monahan, I.M.; Waddell, S.J.; Mangan, J.A.; Martin, S.L.; Everett, M.J.; Butcher, P.D. cDNA-RNA subtractive hybridization reveals increased expression of mycocerosic acid synthase in intracellular Mycobacterium bovis BCG (2001), Microbiology, 147, 2293-2305.
[Vergnolle 2015] Vergnolle, O.; Chavadi, S.S.; Edupuganti, U.R.; Mohandas, P.; Chan, C.; Zeng, J.; Kopylov, M.; Angelo, N.G.; Warren, J.D.; Soll, C.E.; Quadri, L.E. Biosynthesis of cell envelope-associated phenolic glycolipids in Mycobacterium marinum (2015), J. Bacteriol., 197, 1040-1050.
[Goyal 2006] Goyal, A.; Yousuf, M.; Rajakumara, E.; Arora, P.; Gokhale, R.; Sankaranarayanan, R. Crystallization and preliminary X-ray crystallographic studies of the N-terminal domain of FadD28, a fatty-acyl AMP ligase from Mycobacterium tuberculosis (2006), Acta Crystallogr. Sect. F, 62, 350-352.
[Mohandas 2016] Mohandas, P.; Budell, W.; Mueller, E.; Au, A.; Bythrow, G.; Quadri, L. Pleiotropic consequences of gene knockouts in the phthiocerol dimycocerosate and phenolic glycolipid biosynthetic gene cluster of the opportunistic human pathogen Mycobacterium marinum (2016), FEMS Microbiol. Lett., 363, fnw016.
[Sirakova 2002] Sirakova, T.; Fitzmaurice, A.; Kolattukudy, P. Regulation of expression of mas and fadD28, two genes involved in production of dimycocerosyl phthiocerol, a virulence factor of Mycobacterium tuberculosis (2002), J. Bacteriol., 184, 6796-6802.
[Chuang 2010] Chuang, P.; Chen, H.; Jou, R. Single-nucleotide polymorphism in the fadD28 gene as a genetic marker for East Asia lineage Mycobacterium tuberculosis (2010), J. Clin. Microbiol., 48, 4245-4247.
[Menendez-Bravo 2014] Menendez-Bravo, S.; Comba, S.; Sabatini, M.; Arabolaza, A.; Gramajo, H. Expanding the chemical diversity of natural esters by engineering a polyketide-derived pathway into Escherichia coli (2014), Metab. Eng., 24, 97-106.